Organism: Bos taurus
Type: enzyme
General function: Involved in protein domain specific binding
Specific function: Adapter protein implicated in the regulation of a large spectrum of both general and specialized signaling pathways. Binds to a large number of partners, usually by recognition of a phosphoserine or phosphothreonine motif. Binding generally results in the modulation of the activity of the binding partner. Negative regulator of osteogenesis. Blocks the nuclear translocation of the phosphorylated form (by AKT1) of SRPK2 and antagonizes its stimulatory effect on cyclin D1 expression resulting in blockage of neuronal apoptosis elicited by SRPK2. Negative regulator of signaling cascades that mediate activation of MAP kinases via AKAP13.

Associated metabolites:
Phosphoserine; DL-O-Phosphoserine; O-Phosphothreonine

Protein: 14-3-3 protein beta/alpha (gene YWHAB, UniProt P68250, BMDBP00243)